Curated chemical-gene interactions, Comparative Toxicogenomics Database
Organism: organism not stated

Interactions in context:
- CDO1 protein results in increased chemical synthesis of the compound (PMID 16611640)
- [CDO1 protein results in increased oxidation of Cysteine] which results in increased chemical synthesis of the compound (PMID 23665415)

Compound: cysteine sulfinic acid (MeSH C013461)
